Reaction: ATP:butanoate 1-phosphotransferase
KEGG reaction R01688

Equation:
ATP + Butanoic acid <=> ADP + Butanoylphosphate

Compounds:
- ATP (C00002, C10H16N5O13P3)
- ADP (C00008, C10H15N5O10P2)
- Butanoic acid (C00246, C4H8O2)
- Butanoylphosphate (C02527, C4H9O5P)

Substrate-product pairs:
- ATP / ADP (RC00002)
- Butanoic acid / Butanoylphosphate (RC00043)

Pathways:
- Butanoate metabolism (map00650)
- Metabolic pathways (map01100)

Enzymes:
- butyrate kinase (EC 2.7.2.7)

Orthologs:
- butyrate kinase (buk, K00929)

Cross-references:
- RHEA: 13588
